Data on one enzyme class from the literature (BRENDA) (part 1 of 6)
Reaction: adenosine 3',5'-cyclic phosphate + H2O = AMP

Lugnier, C.; Keravis, T.; Le Bec, A.; Pauvert, O.; Proteau, S.; Rousseau, E. Characterization of cyclic nucleotide phosphodiesterase isoforms associated to isolated cardiac nuclei (1999), Biochim. Biophys. Acta, 1472, 431-446.
Organisms: Ovis aries
Localisation: nucleus (PDE4 (56%) and PDE3 (44%) are the main cyclic phosphodiesterase activities in cardiac nuclei)
Source tissue: heart

Giorgi, M.; Caniglia, C.; Scarsella, G.; Augusti-Tocco, G. Characterization of 3':5' cyclic nucleotide phosphodiesterase activities of mouse neuroblastoma N18TG2 cells (1993), FEBS Lett., 324, 76-80.
Organisms: Mus musculus
Substrates and products: 3',5'-cAMP + H2O -> 5'-AMP
Inhibitors (-): RO 201724; rolipram
Ki: 0.002 mM for rolipram; 0.0076 mM for RO 201724
KM: 0.0032 mM for 3',5'-cAMP
Source tissue: N18TG2 cell
Molecular weight: 56000 Da (gel filtration, sucrose density gradient centrifugation)

Tanaka, S.; Shimooka, S.; Shimomura, H. Changes in phosphodiesterase activity in the developing rat submandibular gland (2002), Arch. Oral Biol., 47, 567-576.
Organisms: Rattus norvegicus
Natural substrates and products: during development PDE4 is the major PDE
Source tissue: submandibular gland (PDE4 is present in young and adult gland. During development PDE4 is the major PDE)

Sudo, T.; Tachibana, K.; Toga, K.; Tochizawa, S.; Inoue, Y.; Kimura, Y.; Hidaka, H. Potent effects of novel anti-platelet aggregatory cilostamide analogues on recombinant cyclic nucleotide phosphodiesterase isozyme activity (2000), Biochem. Pharmacol., 59, 347-356.
Organisms: Bos taurus
Substrates and products: 3',5'-cAMP + H2O -> adenosine 5'-phosphate (PDE4); 3',5'-cAMP + H2O -> adenosine 5'-phosphate (PDE7)
Inhibitors (-): (-)-6-(3-(3-cyclopropyl-3-((1R,2R)-2-hydroxycyclohexyl)ureido)-propoxy)-2(1H)-quinolinone (IC50: 0.1195 mM, PDE7); 2-cyclohexyl-2-methyl-N1-[3-(2-oxo-1,2-dihydro-6-quinolyl,oxy)propyl]-1-hydrazinecarboxamide (IC50: 0.0203 mM, PDE7; IC50: 0.0453 mM, PDE4); 3-isobutyl-1-methylxanthine (IC50: 0.007 mM, PDE7); 6-(3-(3-cyclooctyl-3-((1R,2R)-2-hydroxycyclohexyl)ureido)-propoxy)-2(1H)-quinolinone (IC50: 0.0513 mM, PDE7; IC50: 0.1008 mM, PDE4); Cilostamide (IC50: 0.022 mM, PDE7; IC50: 0.0888 mM, PDE4); cilostazol (IC50: 0.0214 mM, PDE7; IC50: 0.088 mM, PDE4); Milrinone (IC50: 0.0175 mM, PDE4; IC50: 0.0583 mM, PDE7); rolipram (IC50: 0.00045 mM, PDE4)
IC50: 0.00045 mM for rolipram (IC50: 0.00045 mM, PDE4); 0.007 mM for 3-isobutyl-1-methylxanthine (IC50: 0.007 mM, PDE7); 0.0175 mM for Milrinone (IC50: 0.0175 mM, PDE4); 0.0203 mM for 2-cyclohexyl-2-methyl-N1-[3-(2-oxo-1,2-dihydro-6-quinolyl,oxy)propyl]-1-hydrazinecarboxamide (IC50: 0.0203 mM, PDE7); 0.0214 mM for cilostazol (IC50: 0.0214 mM, PDE7); 0.022 mM for Cilostamide (IC50: 0.022 mM, PDE7); 0.0453 mM for 2-cyclohexyl-2-methyl-N1-[3-(2-oxo-1,2-dihydro-6-quinolyl,oxy)propyl]-1-hydrazinecarboxamide (IC50: 0.0453 mM, PDE4); 0.0513 mM for 6-(3-(3-cyclooctyl-3-((1R,2R)-2-hydroxycyclohexyl)ureido)-propoxy)-2(1H)-quinolinone (IC50: 0.0513 mM, PDE7); 0.0583 mM for Milrinone (IC50: 0.0583 mM, PDE7); 0.088 mM for cilostazol (IC50: 0.088 mM, PDE4); 0.0888 mM for Cilostamide (IC50: 0.0888 mM, PDE4); 0.1008 mM for 6-(3-(3-cyclooctyl-3-((1R,2R)-2-hydroxycyclohexyl)ureido)-propoxy)-2(1H)-quinolinone (IC50: 0.1008 mM, PDE4); 0.1195 mM for (-)-6-(3-(3-cyclopropyl-3-((1R,2R)-2-hydroxycyclohexyl)ureido)-propoxy)-2(1H)-quinolinone (IC50: 0.1195 mM, PDE7)
KM: 0.00025 mM for 3',5'-cAMP (30°C, pH 8.0, PDE7); 0.0025 mM for 3',5'-cAMP (30°C, pH 8.0, PDE4)
Cloning: baculovirus-expressed PDE4 in Sf9 cells; baculovirus-expressed PDE7 in Sf9 cells

O'Grady, S.M.; Jiang, X.; Maniak, P.J.; Birmachu, W.; Scribner, L.R.; Bulbulian, B.; Gullikson, G.W. Cyclic AMP-dependent Cl secretion is regulated by multiple phosphodiesterase subtypes in human colonic epithelial cells (2002), J. Membr. Biol., 185, 137-144.
Organisms: Homo sapiens
Inhibitors (-): (2R,3R)-3-(6-amino-9H-purin-9-yl)nonan-2-ol (IC50: 0.31 mM, PDE4); (2Z)-9,10-dimethoxy-3-methyl-2-[(2,4,6-trimethylphenyl)imino]-2,3,6,7-tetrahydro-4H-pyrimido[6,1-a]isoquinolin-4-one (IC50: 0.00043 mM, PDE4); Cilostamide (IC50: 0.099 mM, PDE4); quinazolinamine (IC50: 0.34 mM, PDE4); RP-73401 (IC50: 0.0000016 mM, PDE4)
IC50: 0.0000016 mM for RP-73401 (IC50: 0.0000016 mM, PDE4); 0.00043 mM for (2Z)-9,10-dimethoxy-3-methyl-2-[(2,4,6-trimethylphenyl)imino]-2,3,6,7-tetrahydro-4H-pyrimido[6,1-a]isoquinolin-4-one (IC50: 0.00043 mM, PDE4); 0.099 mM for Cilostamide (IC50: 0.099 mM, PDE4); 0.31 mM for (2R,3R)-3-(6-amino-9H-purin-9-yl)nonan-2-ol (IC50: 0.31 mM, PDE4); 0.34 mM for quinazolinamine (IC50: 0.34 mM, PDE4)
Source tissue: T-84 cell (PDE4)

Richter, W.; Hermsdorf, T.; Kronbach, T.; Dettmer, D. Refolding and Purification of Recombinant Human PDE7A: Expressed in Escherichia coli as Inclusion Bodies (2002), Protein Expr. Purif., 25, 138-148.
Organisms: Homo sapiens
Substrates and products: cAMP + H2O -> AMP
Inhibitors (-): cGMP (5% inhibition at 0.1 mM); erythro-9-(2-hydroxy-3-nonyl)adenine (7.4% inhibition at 0.1 mM); Milrinone (42% inhibition at 0.1 mM); rolipram (18% inhibition at 0.1 mM); zaprinast (10% inhibition at 0.05 mM)
KM: 0.0001 mM for cAMP
kcat: 0.3 s-1 for cAMP
Subunits: x * 39000, SDS-PAGE, x * 38800, deduced from gene sequence, both N-terminally truncated enzyme
Molecular weight: 38800 Da (x * 39000, SDS-PAGE, x * 38800, deduced from gene sequence, both N-terminally truncated enzyme); 39000 Da (x * 39000, SDS-PAGE, x * 38800, deduced from gene sequence, both N-terminally truncated enzyme)
Purification: from inclusion bodies
Renaturation: refolding to active enzyme from inclusion bodies requires high concentrations of arginine hydrochloride, ethylene glycol, and magnesium chloride at pH 8.5

Giorgi, M.; Modica, A.; Pompili, A.; Pacitti, C.; Gasbarri, A. The induction of cyclic nucleotide phosphodiesterase 4 gene (PDE4D) impairs memory in a water maze task (2004), Behav. Brain Res., 154, 99-106.
Organisms: Rattus norvegicus
Inhibitors (-): DC-TA 46 (the inhibitor affects memory retention in a visible/hidden-platform water maze task. This memory impairment can be correlated to the decrease of cAMP nucleotide, due to the induction of a PDE4D cAMP-specific PDE isoform); rolipram (the inhibitor affects memory retention in a visible/hidden-platform water maze task. This memory impairment can be correlated to the decrease of cAMP nucleotide, due to the induction of a PDE4D cAMP-specific PDE isoform)
Source tissue: brain

Ko, W.C.; Shih, C.M.; Lai, Y.H.; Chen, J.H.; Huang, H.L. Inhibitory effects of flavonoids on phosphodiesterase isozymes from guinea pig and their structure-activity relationships (2004), Biochem. Pharmacol., 68, 2087-2094.
Organisms: Cavia porcellus
Inhibitors (-): Biochanin A (IC50: 0.0085 mM, more selectively inhibits PDE4 than PDE1 or PDE2); diosmetin (IC50: 0.0202 mM, PDE4); genistein (IC50: 0.0095 mM, PDE4); hesperetin (IC50: 0.0282 mM, PDE4); luteolin (IC50: 0.0191 mM, PDE4); luteolin-7-glucoside (IC50: 0.043 mM, PDB4, dual inhibition of PDE2 and PDE4); myricetin (IC50: 0.0389 mM, PDE4); prunetin (IC50: 0.0114 mM, PDE4); quercetin (IC50: 0.0099 mM, PDE4)
IC50: 0.0085 mM for Biochanin A (IC50: 0.0085 mM, more selectively inhibits PDE4 than PDE1 or PDE2); 0.0095 mM for genistein (IC50: 0.0095 mM, PDE4); 0.0099 mM for quercetin (IC50: 0.0099 mM, PDE4); 0.0114 mM for prunetin (IC50: 0.0114 mM, PDE4); 0.0191 mM for luteolin (IC50: 0.0191 mM, PDE4); 0.0202 mM for diosmetin (IC50: 0.0202 mM, PDE4); 0.0282 mM for hesperetin (IC50: 0.0282 mM, PDE4); 0.0389 mM for myricetin (IC50: 0.0389 mM, PDE4); 0.043 mM for luteolin-7-glucoside (IC50: 0.043 mM, PDB4, dual inhibitionof PDE2 and PDE4)

Johner, A.; Kunz, S.; Linder, M.; Shakur, Y.; Seebeck, T. Cyclic nucleotide specific phosphodiesterases of Leishmania major (2006), BMC Microbiol., 6, 25.
Organisms: Leishmania major
Substrates and products: 3',5'-cAMP + H2O -> 5'-AMP (LmjPDEB1 is completely cAMP-specific); 3',5'-cAMP + H2O -> 5'-AMP (LmjPDEB2 is completely cAMP-specific)
Inhibitors (-): (2E)-9,10-dimethoxy-3-methyl-2-[(2,4,6-trimethylphenyl)imino]-2,3,6,7-tetrahydro-4H-pyrimido[6,1-a]isoquinolin-4-one; dipyridamole; etazolate; Milrinone; papaverine; rolipram
KM: 0.00099 mM for 3',5'-cAMP; 0.00698 mM for 3',5'-cAMP
Cloning: expression in Escherichia coli

Dlaboga, D.; Hajjhussein, H.; O'Donnell J.M. Regulation of phosphodiesterase-4 (PDE4) expression in mouse brain by repeated antidepressant treatment: Comparison with rolipram (2006), Brain Res., 1096, 104-112.
Organisms: Mus musculus
Natural substrates and products: PDE4 is a component of signaling pathways involved in the mediation of antidepressant activity
Application: medicine (PDE4 may be of particular importance as an antidepressant target in that it is regulated by repeated treatment with both norepinephrine and serotonin reuptake inhibitors as well as by the PDE4 inhibitor rolipram)

Ahlstrom, M.; Pekkinen, M.; Huttunen, M.; Lamberg-Allardt, C. Cyclic nucleotide phosphodiesterases (PDEs) in human osteoblastic cells; the effect of PDE inhibition on cAMP accumulation (2005), Cell. Mol. Biol. Lett., 10, 305-319.
Organisms: Homo sapiens
Source tissue: osteoblast (cultured, PDE7); SAOS-2 cell (PDE4); SAOS-2 cell (PDE7)

Kunz, S.; Kloeckner, T.; Essen, L.O.; Seebeck, T.; Boshart, M. TbPDE1, a novel class I phosphodiesterase of Trypanosoma brucei (2004), Eur. J. Biochem., 271, 637-647.
Organisms: Trypanosoma brucei
Substrates and products: 3',5'-cAMP + H2O -> 5'-AMP (specific for cAMP)
Inhibitors (-): dipyridamole (IC50: 0.013 mM); etazolate (IC50: 0.025 mM); ethaverine (IC50: 0.008 mM); papaverine (IC50: 0.03 mM); rolipram (IC50: 0.28 mM); sildenafil (IC50: 0.001 mM); trequinsin (IC50: 0.0025 mM)
IC50: 0.001 mM for sildenafil (IC50: 0.001 mM); 0.0025 mM for trequinsin (IC50: 0.0025 mM); 0.008 mM for ethaverine (IC50: 0.008 mM); 0.013 mM for dipyridamole (IC50: 0.013 mM); 0.025 mM for etazolate (IC50: 0.025 mM); 0.03 mM for papaverine (IC50: 0.03 mM); 0.28 mM for rolipram (IC50: 0.28 mM)
Source tissue: bloodstream form; procyclic form
Cloning: TbPDE1 is expressed in Saccharomyces cerevisiae at levels that are sufficient to produce a clear phenotype (heat-shock resistance, growth as a smooth suspension), but that are too low to be detectable in PDE assay of cell lysates. The N-terminally truncated construct pET-PDE1-(Arg189-Thr620) is expressed in Escherichia coli as an active enzyme

Bischoff, E. Potency, selectivity, and consequences of nonselectivity of PDE inhibition (2004), Int. J. Impot. Res., 16, S11-S14.
Organisms: Homo sapiens
Substrates and products: 3',5'-cAMP + H2O -> 5'-AMP (activity with 3',5'-cAMP is much higher than activity with 3',5'-cGMP, PDE7); 3',5'-cAMP + H2O -> 5'-AMP (specific for 3',5'-cAMP, PDE4); 3',5'-cAMP + H2O -> 5'-AMP (specific for 3',5'-cAMP, PDE8); 3',5'-cGMP + H2O -> 5'-GMP (activity with 3',5'-cAMP is much higher than activity with 3',5'-cGMP, PDE7)
Inhibitors (-): IC 50 for sildenafil and tadalafil is above 10000 nM, PDE7; IC50 for sildenafil is above 100000 nM and IC50 for tadalafil and vardenafil is above 10000 nM, PDE8; sildenafil (IC50: 3190 nM, PDE4); tadalafil (IC50: above 10000 nM, PDE4); vardenafil (IC50: 2055 nM, PDE4; IC50: 4600 nM, PDE4)
IC50: 0.002055 mM for vardenafil (IC50: 2055 nM, PDE4); 0.00319 mM for sildenafil (IC50: 3190 nM, PDE4); 0.0046 mM for vardenafil (IC50: 4600 nM, PDE4); 0.01 mM (IC 50 for sildenafil and tadalafil is above 10000 nM, PDE7); 0.01 mM for tadalafil (IC50: above 10000 nM, PDE4)
Source tissue: lung (PDE4); mast cell (PDE4); skeletal muscle (PDE7); T-cell (PDE7); testis (PDE8); thyroid gland (PDE8); vascular smooth muscle (PDE4)

Huai, Q.; Liu, Y.; Francis, S.H.; Corbin, J.D.; Ke, H. Crystal structures of phosphodiesterases 4 and 5 in complex with inhibitor 3-isobutyl-1-methylxanthine suggest a conformation determinant of inhibitor selectivity (2004), J. Biol. Chem., 279, 13095-13101.
Organisms: Homo sapiens
Inhibitors (-): 3-isobutyl-1-methylxanthine (the inhibitor binds to a subpocket that comprises key residues Ile336, Phe340, Gln369 and Phe372 of PDE54D2. This subpocket may be a common site for binding nonselective inhibitors)
Crystal structure: hanging drop method, PDE4D2 in complex with the nonselective inhibitor 3-isobutyl-1-methylxanthine

Han, P.; Sonati, P.; Rubin, C.; Michaeli, T. PDE7A1, a cAMP-specific phosphodiesterase, inhibits cAMP-dependent protein kinase by a direct interaction with C (2006), J. Biol. Chem., 281, 15050-15057.
Organisms: Mus musculus, Saccharomyces cerevisiae
Natural substrates and products: 3',5'-cAMP + H2O -> 5'-AMP (PDE7A1 possesses a non-catalytic activity that can contribute to the termination of cAMP signals via direct inhibition of C subunit of cAMP-dependent protein kinase) [Mus musculus]; PDE7A1 possesses a non-catalytic activity that can contribute to the termination of cAMP signals via direct inhibition of the C subunit of the cAMP-dependent kinase [Mus musculus]
Substrates and products: 3',5'-cAMP + H2O -> 5'-AMP [Mus musculus]; cAMP + H2O -> 5'-AMP (isoform PDE7A1 possesses a non-catalytic activity that can contribute to the termination of cAMP signals via direct inhibition of C subunit of cAMP-dependent protein kinase) [Mus musculus]
Localisation: centrosome (colocalization of isoform PDE7A1 with protein kinase II in the golgi-centrosome region) [Mus musculus]; Golgi apparatus (colocalization of isoform PDE7A1 with protein kinase II in the golgi-centrosome region) [Mus musculus]
Source tissue: beta-TC3 cell [Mus musculus]; beta-TC3 cell (PDE7A1 co-localizes with PKA II in the Golgi centrosome region) [Mus musculus]
Subunits: isoform PDE7A1 associates with the dissociated C subunit of cAMP dependent protein kinase, but does not bind tetrameric protein kinase holoenzyme. Binding of protein kinase C subunit inhibits kinase activity in vitro, the N-terminal repeat region f PDE7A1 is sufficient for inhibition [Mus musculus]

Bader, S.; Kortholt, A.; Snippe, H.; Van Haastert, P.J. DdPDE4, a novel cAMP-specific phosphodiesterase at the surface of dictyostelium cells (2006), J. Biol. Chem., 281, 20018-20026.
Organisms: Dictyostelium discoideum
Natural substrates and products: 3',5'-cAMP + H2O -> 5'-AMP (DdPDE4 regulates intercellular cAMP during multicellular development); adenosine 3',5'-cyclic phosphate + H2O -> adenosine 5'-phosphate (DdPDE4 is a unique membrane-bound phosphodiesterase with an extracellular catalytic domain regulating intercellular cAMP during multicellular development)
Substrates and products: 3',5'-cAMP + H2O -> 5'-AMP; adenosine 3',5'-cyclic phosphate + H2O -> adenosine 5'-phosphate; cGMP is hydrolyzed at least 100fold more slowly than cAMP
KM: 0.0096 mM for adenosine 3',5'-cyclic phosphate; 0.01 mM for cAMP (pH 7.0, 37°C); 0.01 mM for 3',5'-cAMP (37°C, pH 7.0)
Localisation: membrane; membrane (membrane-bound enzyme with an extracellular domain); membrane (DdPDE4 is a unique membrane-bound phosphodiesterase with an extracellular catalytic domain regulating intercellular cAMP during multicellular development)
Post-translational modification: proteolytic modification (protein sequence predicts a leader sequence, two transmembrane segments, and an extracellular catalytic domain)
Variants: enzyme knock-out strains show normal aggregation but impaired development from the mound stage on
Cloning: the DdPDE4 catalytic domain (amino acids 264-771) is expressed in vegetative AX2 cells

Jin, S.L.; Lan, L.; Zoudilova, M.; Conti, M. Specific role of phosphodiesterase 4B in lipopolysaccharide-induced signaling in mouse macrophages (2005), J. Immunol., 175, 1523-1531.
Organisms: Mus musculus
Natural substrates and products: PDE4B is involved in LPS signaling
Source tissue: macrophage (PDE4B. Ablation of PDE4B partially protects mice from LPS-induced shock)

Xu, R.X.; Rocque, W.J.; Lambert, M.H.; Vanderwall, D.E.; Luther, M.A.; Nolte, R.T. Crystal structures of the catalytic domain of phosphodiesterase 4B complexed with AMP, 8-Br-AMP, and rolipram (2004), J. Mol. Biol., 337, 355-365.
Organisms: Homo sapiens
Crystal structure: hanging-drop vapor-diffusion method, crystal structures of the catalytic domain of phosphodiesterase 4B complexed with AMP (2.0 A), 8-Br-AMP (2.13 A), and rolipram (2.0 A)

Keravis, T.; Thaseldar-Roumie, R.; Lugnier, C. Assessment of phosphodiesterase isozyme contribution in cell and tissue extracts (2005), Methods Mol. Biol., 307, 63-74.
Organisms: Rattus norvegicus
Source tissue: aorta (PDE4); aorta (PDE7); aorta (PDE8)
Application: molecular biology (convenient and sensitive radioenzymatic assay for characterization and determining the contribution if the various PDE families in cell and tissue, PDE4); molecular biology (convenient and sensitive radioenzymatic assay for characterization and determining the contribution if the various PDE families in cell and tissue, PDE7); molecular biology (convenient and sensitive radioenzymatic assay for characterization and determining the contribution if the various PDE families in cell and tissue, PDE8)

Alonso, G.D.; Schoijet, A.C.; Torres, H.N.; Flawia, M.M. TcPDE4, a novel membrane-associated cAMP-specific phosphodiesterase from Trypanosoma cruzi (2006), Mol. Biochem. Parasitol., 145, 40-49.
Organisms: Trypanosoma cruzi
Substrates and products: 3',5'-cAMP + H2O -> 5'-AMP; adenosine 3',5'-cyclic phosphate + H2O -> adenosine 5'-phosphate (the enzyme is specific fpr cAMP); no activity with cGMP
Metals and ions: Mg2+ (required); Mn2+ (less efficient than Mg2+)
Inhibitors (-): 3-isobutyl-1-methylxanthine; dipyridamole; EDTA; etazolate (IC50: 1.3 mM); papaverine; rolipram (IC50: 10.46 mM); trequinsin; zaprinast
IC50: 0.000146 mM for dipyridamole; 0.0013 mM for etazolate; 0.01046 mM for rolipram; 0.01288 mM for papaverine; 0.1262 mM for 3-isobutyl-1-methylxanthine; 0.728 mM for zaprinast; 1.3 mM for etazolate (IC50: 1.3 mM); 1.958 mM for trequinsin; 10.46 mM for rolipram (IC50: 10.46 mM)
KM: 0.02 mM for adenosine 3',5'-cyclic phosphate
Localisation: membrane; membrane (accociated)
Cloning: expression in Escherichia coli

Card, G.L.; Blasdel, L.; England, B.P.; Zhang, C.; Suzuki, Y.; Gillette, S.; Fong, D.; Ibrahim, P.N.; Artis, D.R.; Bollag, G.; Milburn, M.V.; Kim, S.H.; Schlessinger, J.; Zhang, K.Y. A family of phosphodiesterase inhibitors discovered by cocrystallography and scaffold-based drug design (2005), Nat. Biotechnol., 23, 201-207.
Organisms: Homo sapiens
Inhibitors (-): ethyl 3,5-dimethyl-1-phenyl-1H-pyrazole-4-carboxylate (IC50: 0.00027 mM, PDE4D; IC50: 0.00031 mM, PDE4B); ethyl 3,5-dimethyl-1-quinolin-8-yl-1H-pyrazole-4-carboxylate (IC50: 0.017 mM, PDE4B; IC50: 0.019 mM, PDE4D); ethyl 3,5-dimethyl-1H-pyrazole-4-carboxylate (IC50: 0.015 mM, PDE4B; IC50: 0.019 mM, PDE4D); ethyl 3-(4-chlorophenyl)-1-phenyl-1H-pyrazole-4-carboxylate (IC50: 0.00088 mM, PDE4D; IC50: 0.0015 mM, PDE4B); ethyl 3-methyl-5-(4-methylphenyl)-1H-pyrazole-4-carboxylate (IC50: 0.06 mM, PDE4B; IC50: 0.082 mM, PDE4D); ethyl 5-amino-1-(4a,5,6,7,8,9a-hexahydro[1]benzothieno[2,3-d]pyrimidin-4-yl)-1H-pyrazole-4-carboxylate (IC50: 0.025 mM, PDE4B; IC50: 0.05 mM, PDE4D)
IC50: 0.00027 mM for ethyl 3,5-dimethyl-1-phenyl-1H-pyrazole-4-carboxylate (IC50: 0.00027 mM, PDE4D); 0.00031 mM for ethyl 3,5-dimethyl-1-phenyl-1H-pyrazole-4-carboxylate (IC50: 0.00031 mM, PDE4B); 0.00088 mM for ethyl 3-(4-chlorophenyl)-1-phenyl-1H-pyrazole-4-carboxylate (IC50: 0.00088 mM, PDE4D); 0.0015 mM for ethyl 3-(4-chlorophenyl)-1-phenyl-1H-pyrazole-4-carboxylate (IC50: 0.0015 mM, PDE4B); 0.015 mM for ethyl 3,5-dimethyl-1H-pyrazole-4-carboxylate (IC50: 0.015 mM, PDE4B); 0.017 mM for ethyl 3,5-dimethyl-1-quinolin-8-yl-1H-pyrazole-4-carboxylate (IC50: 0.017 mM, PDE4B); 0.019 mM for ethyl 3,5-dimethyl-1H-pyrazole-4-carboxylate (IC50: 0.019 mM, PDE4D); 0.019 mM for ethyl 3,5-dimethyl-1-quinolin-8-yl-1H-pyrazole-4-carboxylate (IC50: 0.019 mM, PDE4D); 0.025 mM for ethyl 5-amino-1-(4a,5,6,7,8,9a-hexahydro[1]benzothieno[2,3-d]pyrimidin-4-yl)-1H-pyrazole-4-carboxylate (IC50: 0.025 mM, PDE4B); 0.05 mM for ethyl 5-amino-1-(4a,5,6,7,8,9a-hexahydro[1]benzothieno[2,3-d]pyrimidin-4-yl)-1H-pyrazole-4-carboxylate (IC50: 0.05 mM, PDE4D); 0.06 mM for ethyl 3-methyl-5-(4-methylphenyl)-1H-pyrazole-4-carboxylate (IC50: 0.06 mM, PDE4B); 0.082 mM for ethyl 3-methyl-5-(4-methylphenyl)-1H-pyrazole-4-carboxylate (IC50: 0.082 mM, PDE4D)

Oelke, M.; Hedlund, P.; Albrecht, K.; Ellinghaus, P.; Stief, C.G.; Jonas, U.; Andersson, K.E.; Uckert, S. Expression of cAMP and cGMP-phosphodiesterase isoenzymes 3, 4, and 5 in the human clitoris: immunohistochemical and molecular biology study (2006), Urology, 67, 1111-1116.
Organisms: Homo sapiens
Natural substrates and products: PDE4 may be involved in the cyclic nucleotide-mediated control of smooth muscle tone
Source tissue: clitoris (PDE4 is observed in the nonvascular smooth musculature of the corpus cavernosum clitoris, sinusoidal endothelial and subendothelial layers, and nerve fibers innervating the tissue); clitoris (presence of isoform PDE4 in nonvascular smooth musculature of the corpus carnosum, in sinusoidal endothelial and subendothelial layers, and nerve fiber innervating the tissue); corpus cavernosum (presence of isoform PDE4 in nonvascular smooth musculature of the corpus carnosum); endothelial cell (sinusoidal endothelial and subendothelialn layer of clitoris, presence of isoform PDE4)

Waldkirch, E.; Uckert, S.; Yildirim, H.; Sohn, M.; Jonas, U.; Stief, C.G.; Andersson, K.E.; Hedlund, P. Cyclic AMP-specific and cyclic GMP-specific phosphodiesterase isoenzymes in human cavernous arteries--immunohistochemical distribution and functional significance (2005), World J. Urol., 23, 405-410.
Organisms: Homo sapiens
Inhibitors (-): sildenafil
Localisation: cytoplasm (of luminal endothelial cells of cavernous arteries)
Source tissue: cavernous artery (phosphodiesterase 4 is detected in smooth muscle cells of the wall, and in the cytoplasm of luminal endothelial cells of cavernous arteries); smooth muscle cell (of central cavernous arteries)

Murray, F.; Patel, H.H.; Suda, R.Y.; Zhang, S.; Thistlethwaite, P.A.; Yuan, J.X.; Insel, P.A. Expression and activity of cAMP phosphodiesterase isoforms in pulmonary artery smooth muscle cells from patients with pulmonary hypertension: role for PDE1 (2007), Am. J. Physiol. Lung Cell Mol. Physiol., 292, L294-L303.
Organisms: Homo sapiens
Application: medicine (expression of phosphodiesterases PDE1A, PDE1C, PDE3B, and PDE5A is enhanced in pulmonary arterial smooth muscle cells from both patients with idiopathic pulmonary arterial hypertension or secondary pulmonary hypertension compared with control. Increase in phosphodiesterase isoforms, particularly in PDE1C, contributes to decreased cAMP levels and increased proliferation of pulmonary arterial smooth muscle cells in patients with pulmonary hypertension)

Jagadeesh, S.; Padma, T.; Parimala, H.; Chandramouli, K.H.; DSouza, C.J.; Thimmaiah, K.N. Inhibition of calmodulin-dependent cyclic AMP phosphodiesterase by phenoxazines (2006), Biochem. Biophys. Res. Commun., 342, 690-701.
Organisms: Bos taurus
Activators (+): Calmodulin (required, Km value 0.000057 mM)
Inhibitors (-): 10-(3-pyrrolidin-1-ylpropyl)-2-(trifluoromethyl)-10H-phenoxazine; 10-(4'-N-morpholinobutyl)-2-chlorophenoxazine; 10-(4'-N-morpholinobutyl)-2-trifluoromethylphenoxazine; 10-(4'-N-piperidinobutyl)-2-chlorophenoxazine; 10-(4'-N-piperidinobutyl)-2-trifluoromethylphenoxazine; 10-(4'-N-pyrrolidinobutyl)-2-chlorophenoxazine; 10-(4'-N-pyrrolidinobutyl)-2-trifluoromethylphenoxazine (increase of Km value in presence of inhibitor); 10-[3'-[(beta-hydroxyethyl)-piperazino]propyl]-2-trifluoromethylphenoxazine; 10-[30-[(beta-hydroxy ethyl)-piperazino]propyl]-2-chlorophenoxazine; 10-[4'-(N-diethylamino)-butyl]-2-chlorophenoxazine; 10-[4'-(N-diethylamino)butyl]-2-trifluoromethylphenoxazine; 10-[4'-[(beta-hydroxy ethyl)-piperazino]butyl]-2-trifluoro-methylphenoxazine; 10-[4'-[(beta-hydroxy-ethyl)piperazino]butyl]-2-chlorophenoxazine
Ki: 0.00018 mM for 10-(4'-N-pyrrolidinobutyl)-2-trifluoromethylphenoxazine; 0.00038 mM for 10-[4'-[(beta-hydroxy ethyl)-piperazino]butyl]-2-trifluoro-methylphenoxazine; 0.00054 mM for 10-(4'-N-piperidinobutyl)-2-trifluoromethylphenoxazine; 0.00055 mM for 10-[4'-[(beta-hydroxy-ethyl)piperazino]butyl]-2-chlorophenoxazine; 0.00058 mM for 10-(4'-N-pyrrolidinobutyl)-2-chlorophenoxazine; 0.0006 mM for 10-[4'-(N-diethylamino)butyl]-2-trifluoromethylphenoxazine; 0.0007 mM for 10-(4'-N-piperidinobutyl)-2-chlorophenoxazine; 0.0008 mM for 10-(4'-N-morpholinobutyl)-2-chlorophenoxazine; 0.00087 mM for 10-[30-[(beta-hydroxy ethyl)-piperazino]propyl]-2-chlorophenoxazine; 0.00097 mM for 10-[3'-[(beta-hydroxyethyl)-piperazino]propyl]-2-trifluoromethylphenoxazine; 0.001 mM for 10-(3-pyrrolidin-1-ylpropyl)-2-(trifluoromethyl)-10H-phenoxazine (pH 7.5, 30°C); 0.00101 mM for 10-(4'-N-morpholinobutyl)-2-trifluoromethylphenoxazine; 0.00105 mM for 10-[4'-(N-diethylamino)-butyl]-2-chlorophenoxazine
IC50: 0.0023 mM for 10-(4'-N-pyrrolidinobutyl)-2-trifluoromethylphenoxazine; 0.0031 mM for 10-[4'-[(b-hydroxy ethyl)-piperazino]butyl]-2-trifluoro-methylphenoxazine; 0.0044 mM for 10-[4'-[(b-hydroxy-ethyl)piperazino]butyl]-2-chlorophenoxazine
Source tissue: brain

Bolger, G.B.; Baillie, G.S.; Li, X.; Lynch, M.J.; Herzyk, P.; Mohamed, A.; Mitchell, L.H.; McCahill, A.; Hundsrucker, C.; Klussmann, E.; Adams, D.R.; Houslay, M.D. Scanning peptide array analyses identify overlapping binding sites for the signalling scaffold proteins, beta-arrestin and RACK1, in cAMP-specific phosphodiesterase PDE4D5 (2006), Biochem. J., 398, 23-36.
Organisms: Homo sapiens
Subunits: signalling scaffold protein RACK, i.e. receptors for activated C-kinase, and beta-arrestin interact with enzyme in mutually exclusive manner at overlapping sites within the N-terminal region of PDE4D5 and at distinct sites within the catalytic domain. Alterations within the level of RACK1 expression may act to modulate signal transduction mediated by beta2-adrenergic receptor through increase in PDE4D5 recruited to the receptor

Diaz-Benjumea, R.; Laxman, S.; Hinds, T.R.; Beavo, J.A.; Rascon, A. Characterization of a novel cAMP-binding, cAMP-specific cyclic nucleotide phosphodiesterase (TcrPDEB1) from Trypanosoma cruzi (2006), Biochem. J., 399, 305-314.
Organisms: Trypanosoma cruzi
Substrates and products: 2'-O-(N-methylanthraniloyl)adenosine-3',5'-cyclic monophosphate + H2O -> 2'-O-(N-methylanthraniloyl)adenosine-5'-monophosphate (fluorescent cAMP analogue); adenosine 3',5'-cyclic phosphate + H2O -> adenosine 5'-phosphate; cAMP + H2O -> 5'-AMP; no activity with up to 0.1 mM cGMP
Activators (+): cAMP (binds to N-terminus and GAF domain, affinity of 0.0005 mM); cAMP (binds to N-terminus and GAF domain, affinity of 0.001 mM); cGMP (binds to N-terminus and GAF domain, affinity of 0.003 mM); enzyme does not bind cGMP
Inhibitors (-): dipyridamole; EHNA; erythro-9-(2-hydroxy-3-nonyl)adenine (i.e. EHNA); N-[(5S)-5-[2-(3-fluorophenyl)acetamido]-6-[4-(6-methylpyridin-2-yl)piperazin-1-yl]-6-oxohexyl]prop-2-enamide
IC50: 0.00113 mM for dipyridamole (pH 7.5, 30°C); 0.0113 mM for dipyridamole (30°C, pH 7.5); 0.015 mM for dipyridamole (30°C, pH 7.5); 0.105 mM for N-[(5S)-5-[2-(3-fluorophenyl)acetamido]-6-[4-(6-methylpyridin-2-yl)piperazin-1-yl]-6-oxohexyl]prop-2-enamide (30°C, pH 7.5); 0.128 mM for EHNA (30°C, pH 7.5)
KM: 0.0112 mM for adenosine 3',5'-cyclic phosphate (pH 7.5, 30°C)
Subunits: x * 102500, calculated; enzyme contains two GAF domains and a catalytic domain highly homologous with that of the Trypanosoma brucei family
Molecular weight: 102500 Da (x * 102500, calculated)
Cloning: expression of TcrPDEB1 catalytic domain in Escherichia coli

Bader, S.; Kortholt, A.; Van Haastert, P.J. Seven Dictyostelium discoideum phosphodiesterases degrade three pools of cAMP and cGMP (2007), Biochem. J., 402, 153-161.
Organisms: Dictyostelium discoideum
Substrates and products: cAMP + H2O -> 5'-AMP (degradation of extracellular cAMP)
KM: 0.0096 mM for cAMP (pH 7.0, 22°C)

Enzyme: EC 3.1.4.53: 3',5'-cyclic-AMP phosphodiesterase.
Class: Hydrolases > Acting on ester bonds > Phosphoric-diester hydrolases
Synonyms: 3',5'-cAMP phosphodiesterase, 3',5'-cyclic AMP phosphodiesterase, adenosine 3',5'-cyclic monophosphate PDE, cAMP phosphodiesterase, cAMP phosphodiesterase-4, cAMP-PDE, cAMP-phosphodiesterase, cAMP-specific cyclic nucleotide phosphodiesterase, cAMP-specific PDE, cAMP-specific PDE4A5, cAMP-specific PDE4D2, cAMP-specific phosphodiesterase, cAMP-specific phosphodiesterase 4D11, cAMP-specific phosphodiesterase-4D5, class I phosphodiesterase PDEB1, class I phosphodiesterase PDEB2, CpdA, cyclic AMP phosphodiesterase-4, cyclic AMP-specific phosphodiesterase, cyclic nucleotide phosphodiesterase, cyclic nucleotide phosphodiesterase 4, cyclic nucleotide phosphodiesterase 4D, cyclic nucleotide phosphodiesterase-8A, DdPDE4, high affinity cAMP-specific and IBMX-insensitive 3',5'-cyclic phosphodiesterase 8A, hPDE4A, hPDE4B, HSPDE4A4B, LmjPDEB1, LmjPDEB2, PDE, PDE IVB, PDE-46, PDE-4D3, PDE2, PDE4, PDE4A, PDE4A cAMP-specific phosphodiesterase splice variant RD1, PDE4A1, PDE4A10, PDE4A4, PDE4A5, PDE4A8, PDE4B, PDE4B1, PDE4B2, PDE4B3, PDE4B4, PDE4B5, PDE4C, PDE4C2, PDE4D, PDE4D1, PDE4D11, PDE4D3, PDE4D5, PDE5, PDE7, PDE7A, PDE7A1, PDE7A2, PDE7B, PDE8, PDE8A, PDE8A1, PDE8B, PdeA, PdeB, PDEB1, PdeH, PdeL, phosphodiesterase 4, phosphodiesterase 4 isoform A8, phosphodiesterase 4B, phosphodiesterase 5, phosphodiesterase 7, phosphodiesterase 7B, phosphodiesterase type 4, phosphodiesterase type 5, phosphodiesterase-4, phosphodiesterase-4A5, phosphodiesterase-4B, RegA, RNPDE4A1A, TbPDE1, TbPDE2B, TbrPDEB1, TbrPDEB2, TcPDE1, TcPDE4, TcrPDEA1, TcrPDEB1
KEGG pathways: Purine metabolism
Lugnier 1999, Names used: PDE4
Tanaka 2002, Names used: PDE4
Sudo 2000, Names used: PDE4; PDE7
O'Grady 2002, Names used: PDE4
Richter 2002, Protein: PDE7A, recombinant protein, N-terminally truncated
Ko 2004, Names used: PDE4
Johner 2006, Protein: PDEB1 (Q6S996), PDEB2 (Q6S997)
Johner 2006, Names used: class I phosphodiesterase PDEB1; class I phosphodiesterase PDEB2; LmjPDEB1; LmjPDEB2
Dlaboga 2006, Names used: PDE4; phosphodiesterase-4
Ahlstrom 2005, Names used: PDE4; PDE7
Kunz 2004, Names used: TbPDE1
Bischoff 2004, Protein: PDE4; PDE7; PDE8
Bischoff 2004, Names used: PDE4; PDE7; PDE8
Huai 2004, Names used: cAMP-specific PDE4D2
Han 2006, Protein: isoform PDE7A1 [Mus musculus]
Han 2006, Names used: cAMP-specific phosphodiesterase [Saccharomyces cerevisiae]; PDE7A1 [Mus musculus, Saccharomyces cerevisiae]
Bader 2006, Protein: Pde4 (Q86H13) (Pde4 (Q86H13): isoform PDE4, enzyme is expressed during single cell stages and expression increases after 9 h of starvation)
Bader 2006, Names used: DdPDE4
Jin 2005, Names used: PDE4B
Xu 2004, Names used: phosphodiesterase 4B
Keravis 2005, Names used: PDE4; PDE7; PDE8
Alonso 2006, Protein: PDE4 (Q4ZHU6)
Alonso 2006, Names used: cAMP-specific phosphodiesterase; TcPDE4
Card 2005, Names used: PDE4B; PDE4D
Oelke 2006, Protein: isoform PDE4
Oelke 2006, Names used: PDE4
Waldkirch 2005, Names used: cAMP-PDE; cAMP-specific PDE; PDE4; phosphodiesterase 4
Murray 2007, Protein: patients with idiopathic pulmonary arterial hypertension or secondary pulmonary hypertension
Jagadeesh 2006, Protein: calmodulin-dependent cAMP-phosphodiesterase, commercial product
Bolger 2006, Protein: isoform PDE4D5
Diaz-Benjumea 2006, Protein: C3747_204g30 (Q49UB9) (isoform PDEB2, expression in all developmental stages; C3747_204g30 (Q49UB9): isoform PDEB1, expression in all developmental stages)
Diaz-Benjumea 2006, Names used: TcrPDEB1
Bader 2007, Protein: isoform PDE4